Candidate Homo sapiens genes, from OCR of the figure and alias matching: ARPIN, ARPC1B, CORO1B, ARPC1A

Caption: Cortical branched actin controls the G1/S transition. The formation of cortical branched actin by ARPC1B-containing Arp2/3 complexes is under the control of the RAC/WAVE/ARPIN pathway. ARPC1B-containing complexes are specifically sensed by CORO1B, which signals S-phase entry. In contrast, ARPC1A-containing complexes are critical for endosomal branched actin, but do not affect cell cycle progression. Cortical branched actin integrates proliferation signals from soluble growth factors and mechanotransduced adhesion cues
Paper: Cortical branched actin determines cell cycle progression. Nicolas Molinie, et al. Cell Res. 2019 Jun;29(6):432-445. PMC6796858, F10
Pathway figure: Cortical branched actin controls the G1/S transition
